Text mining of the figure suggests these Homo sapiens genes: NCF2, SOX9, COL2A1

Caption: Scheme illustrating the possible mechanism of suramin-regulated cellular differentiation of chondrocytes. AKT, protein kinase B; COL2A1, collagen, type II, alpha 1; ROS, reactive oxygen species; SOX9, SRY-box transcription factor 9.
Paper: Suramin enhances chondrogenic properties by regulating the p67phox/PI3K/AKT/SOX9 signalling pathway. Zi-Miao Liu, et al. Bone Joint Res. 2022 Oct;11(10):723-738. PMC9582866, F9
Pathway figure: Suramin enhances chondrogenic properties by regulating the p67phox/PI3K/AKT/SOX9 signalling pathway
